# References for The M-Zodatoxin-Lt8a Spider Toxin (ZST) Family (TC 1.C.138)

Kozlov, S.A., A.A. Vassilevski, A.V. Feofanov, A.Y. Surovoy, D.V. Karpunin, and E.V. Grishin. (2006). Latarcins, antimicrobial and cytolytic peptides from the venom of the spider Lachesana tarabaevi (Zodariidae) that exemplify biomolecular diversity. J. Biol. Chem. 281: 20983-20992.
Kuzmenkov, A.I., M.Y. Sachkova, S.I. Kovalchuk, E.V. Grishin, and A.A. Vassilevski. (2016). Lachesana tarabaevi, an expert in membrane-active toxins. Biochem. J. 473: 2495-2506.
Vassilevski, A.A., S.A. Kozlov, O.V. Samsonova, N.S. Egorova, D.V. Karpunin, K.A. Pluzhnikov, A.V. Feofanov, and E.V. Grishin. (2008). Cyto-insectotoxins, a novel class of cytolytic and insecticidal peptides from spider venom. Biochem. J. 411: 687-696.